mir-48 (WB:WBGene00003039)
Organism: Caenorhabditis elegans
Type: Gene Ontology causal activity model

Annotated activities:
- mir-48 acts in positive regulation of development, heterochronic [PMID 16139228]
- mir-48 acts in miRNA-mediated gene silencing by inhibition of translation [PMID 16139228]